Pathway figure: Canonical Wnt signalling involves binding of Wnt to LRP5/6 and its coreceptor Frizzled resulting in the phosphorylation of LRP5/6 thus permitting Axin to bind to the receptor complex
Paper: Sclerostin Antibody Therapy for the Treatment of Osteoporosis: Clinical Prospects and Challenges. Claire MacNabb, et al. J Osteoporos. 2016;2016:6217286. PMC4899597, F1
Candidate Homo sapiens genes, from OCR of the figure and alias matching: LRP6, LRP5, CTNNB1, TEF
Candidate Mus musculus genes, from OCR of the figure and alias matching: Lrp6, Lrp5, Ctnnb1, Tef

Caption: (a) Canonical Wnt signalling involves binding of Wnt to LRP5/6 and its coreceptor Frizzled resulting in the phosphorylation of LRP5/6 thus permitting Axin to bind to the receptor complex. Formation of this complex leads to inhibition of GSK3β which prevents degradation of β-catenin. Accumulation of cytosolic β-catenin leads to nuclear translocation where it activates target gene promoters which result in increased bone mass. (b) Sclerostin inhibition of the Wnt-canonical pathway in osteogenesis. Sclerostin binding to LRP receptor 5/6 prevents Wnt binding and formation of the Frizzled-LRP complex and thus Axin remains unphosphorylated. Downstream effects include activation of GSK3β resulting in phosphorylation of cytosolic β-catenin, thus targeting it for degradation. In the absence of β-catenin accumulation and subsequent nuclear translocation, osteogenesis is prevented.
